Alanine racemase, biosynthetic (alr, b4053, UniProt P0A6B4)

Organism: Escherichia coli K-12 MG1655
EC: 5.1.1.1
General function: Involved in alanine racemase activity
Specific function: Provides the D-alanine required for cell wall biosynthesis

Reactions
L-Alanine => D-Alanine (PMID 22102590)
L-Alanine <=> D-Alanine
 <=> 1.0 L-Alanine <=> D-Alanine

Metabolites
D-Alanine; L-Alanine

Gene Ontology
Function: alanine racemase activity; amino-acid racemase activity; catalytic activity; isomerase activity; racemase and epimerase activity; racemase and epimerase activity, acting on amino acids and derivatives
Process: alanine metabolic process; cellular amino acid and derivative metabolic process; cellular amino acid metabolic process; cellular metabolic process; metabolic process; pyruvate family amino acid metabolic process

References
PMID 8265357, PMID 9278503, PMID 16738553, PMID 3907634, PMID 8335265, PMID 6323420